CD8+ T cells promote proliferation of benign prostatic hyperplasia epithelial cells under low androgen level via modulation of CCL5/STAT5/CCND1 signaling pathway
CD8+ T cells promote proliferation of benign prostatic hyperplasia epithelial cells under low androgen level via modulation of CCL5/STAT5/CCND1 signaling pathway. Yang Yang, et al. Sci Rep. 2017;7:42893. PMC5316951, Figure 6

Then, increased secretion of CCL5 from CD8+ T cells/BECs interaction could promote the proliferation of BPH epithelial cells in the condition of low androgen via activation of the STAT5/CCND1 signaling pathway.

Automatic matches of the figure's words to Homo sapiens gene names (unchecked): KIR3DL2, STAT5A, CCND1, STAT5B
